Physiologic and oncogenic Hedgehog signaling
Understanding the Molecular Genetics of Basal Cell Carcinoma. Cristina Pellegrini, et al. Int J Mol Sci. 2017 Nov;18(11):2485. PMC5713451, F1

Physiologic and oncogenic Hedgehog signaling. (a) In the absence of HH ligands, PTCH1 constitutively represses SMO, blocking the HH signal transduction; (b) The family of extracellular HH ligands binds to PTCH1, de-represses SMO thereby allowing its translocation on the tip of the primary cilium. SMO sends signals through a series of interacting proteins, including SUFU, resulting in activation of the downstream GLI family of transcription factors; (c) Loss of function of PTCH1 (red cross) or activating mutations of SMO (blue asterisk) induces HH pathway in the absence of HH ligands. HH; Hedgehog; PTCH1; Patched Homolog 1; SMO; SMOothened; SUFU; suppressor of fused; GLI; glioma-associated oncogene.

Possible Homo sapiens genes, matched automatically to the figure's text: SMO, PTCH1, SUFU
